Adult-Onset Vitelliform Macular Dystrophy
Organism: Homo sapiens
Source: DisGeNet, disease

Members (4):
BEST1, IMPG1, IMPG2, PRPH2